Organism: Mus musculus
Source: iPTMnet
Note: the organism is that of the substrates

Substrates (phosphorylation sites) (4):
- Ankrd2 (ankyrin repeat domain 2): S68 (SIGNOR); PMID 21737686
- Foxo4 (forkhead box O4): T32 (SIGNOR); PMID 11313479
- Ppargc1a (peroxisome proliferative activated receptor, gamma, coactivator 1 alpha): S570 (SIGNOR); PMID 17554339
- Ptpn1 (protein tyrosine phosphatase, non-receptor type 1): S50 (SIGNOR); PMID 11579209

Enzyme: Akt2
